Benzoate degradation in Escherichia coli 'BL21-Gold(DE3)pLysS AG'
Subsystem of iECBD_1354, a genome-scale metabolic model of Escherichia coli 'BL21-Gold(DE3)pLysS AG'. It holds 1 reaction and 1 gene.

1. 3-oxoadipyl-CoA thiolase, EC 2.3.1.16, 2.3.1.174
   Coenzyme A + 3-Oxoadipyl-CoA -> Acetyl-CoA + Succinyl-CoA  (cytosol)
   Genes: ECBD_0878
   Rhea 19482, 19483; KEGG R00829; MetaNetX MNXR94967